paulomycin biosynthetic gene cluster from Streptomyces sp. YN86 (MIBiG BGC0001732)

Organism: Streptomyces sp. YN86 (NCBI taxon 1484062)
Biosynthetic class: other
Locus: KJ721165.1
Annotation: completeness unknown, quality questionable.

Compounds
paulomycin: C27H34N2O15S, 658.1680 Da; SMILES C/C=C(/C(=O)O[C@@H]1[C@H](OC([C@@H]([C@@H]1O[C@@H]2C[C@H]([C@H]([C@H](O2)C)O)OC)O)C3(CC(=O)C(=C(C3=O)C(=O)O)N)O)COC(=O)C)\N=C=S; bioactivity: antibacterial

Genes, in cluster order
AIE54221.1 (382 aa, + strand): PauY1
AIE54222.1 (267 aa, - strand): PauY2
AIE54223.1 (305 aa, + strand): PauY3
AIE54224.1 (193 aa, + strand): PauY4. predicted role: regulatory
AIE54225.1 (326 aa, - strand): PauY5. predicted role: regulatory
AIE54226.1 (389 aa, + strand): PauY6. predicted role: biosynthetic, additional
AIE54227.1 (272 aa, + strand): PauY7. predicted role: biosynthetic, additional
AIE54228.1 (162 aa, - strand): PauY8
AIE54229.1 (480 aa, + strand): PauY9. predicted role: transport
AIE54230.1 (709 aa, + strand): PauY10. predicted role: biosynthetic, additional
AIE54231.1 (325 aa, + strand): PauY11
AIE54232.1 (345 aa, + strand): PauY12. predicted role: biosynthetic, additional
AIE54233.1 (286 aa, - strand): PauY13. predicted role: regulatory
AIE54234.1 (362 aa, + strand): PauY14. predicted role: biosynthetic, additional; domains p450
AIE54235.1 (426 aa, + strand): PauY15. predicted role: biosynthetic, additional; domains MGT
AIE54236.1 (461 aa, + strand): PauY16
AIE54237.1 (389 aa, - strand): PauY17. predicted role: other
AIE54238.1 (651 aa, - strand): PauY18. predicted role: biosynthetic, additional
AIE54239.1 (219 aa, - strand): PauY19. predicted role: biosynthetic, additional
AIE54240.1 (261 aa, - strand): PauY20. predicted role: biosynthetic, additional; domain order PKS_KR
AIE54241.1 (402 aa, - strand): PauY21
AIE54242.1 (331 aa, + strand): PauY22. predicted role: biosynthetic, additional; domain order NAD_binding_4
AIE54243.1 (289 aa, + strand): PauY23. predicted role: biosynthetic, additional; domains NTP_transf_3
AIE54244.1 (404 aa, + strand): PauY24. predicted role: biosynthetic, additional
AIE54245.1 (375 aa, + strand): PauY25. predicted role: biosynthetic, additional; domains MGT
AIE54246.1 (145 aa, + strand): PauY26
AIE54247.1 (547 aa, - strand): PauY27. predicted role: biosynthetic, additional
AIE54248.1 (255 aa, + strand): PauY28. predicted role: biosynthetic, additional; domain order PKS_KR
AIE54249.1 (349 aa, + strand): PauY29. predicted role: biosynthetic; domains ksIII
AIE54250.1 (380 aa, + strand): PauY30. predicted role: biosynthetic, additional; domains ThiF
AIE54251.1 (455 aa, - strand): PauY31. predicted role: biosynthetic, additional; domain order Aminotran_5
AIE54252.1 (290 aa, - strand): PauY32
AIE54253.1 (496 aa, + strand): PauY33. predicted role: biosynthetic, additional; domains PF00881
AIE54254.1 (478 aa, + strand): Pau34. predicted role: biosynthetic, additional; domain order AMP-binding
AIE54255.1 (98 aa, + strand): PauY35
AIE54256.1 (250 aa, + strand): PauY36
AIE54257.1 (249 aa, + strand): PauY37
AIE54258.1 (228 aa, + strand): PauY38. predicted role: biosynthetic, additional
AIE54259.1 (380 aa, + strand): PauY39. predicted role: biosynthetic, additional; domains Acyl-CoA_dh_N, Acyl-CoA_dh_M, Acyl-CoA_dh_1
AIE54260.1 (156 aa, + strand): PauY40
AIE54261.1 (527 aa, + strand): PauY41
AIE54262.1 (345 aa, + strand): PauY42. predicted role: biosynthetic, additional
AIE54263.1 (257 aa, + strand): PauY43
AIE54264.1 (220 aa, + strand): PauY44. predicted role: biosynthetic, additional; domains dTDP_sugar_isom
AIE54265.1 (546 aa, - strand): PauY45
AIE54266.1 (181 aa, + strand): PauY46
AIE54267.1 (328 aa, + strand): PauY47
AIE54268.1 (703 aa, + strand): PauY48. predicted role: biosynthetic, additional
AIE54269.1 (194 aa, - strand): PauY49. predicted role: biosynthetic, additional; domains NTP_transf_3
AIE54270.1 (111 aa, + strand): PauY50
AIE54271.1 (268 aa, - strand): PauY51. predicted role: regulatory
AIE54272.1 (444 aa, + strand): PauY52
AIE54273.1 (142 aa, + strand): PauY53

References: PMID 25822496